6-prenylchrysin
Homo sapiens, Comparative Toxicogenomics Database, MeSH C502336

6-prenylchrysin results in decreased activity of protein:
- ABCG2 (PMID 15930306)
